Pathway figure: Two major signalling pathways implicated in melanoma
Paper: Spontaneously occurring melanoma in animals and their relevance to human melanoma. Louise van der Weyden, et al. J Pathol. 2020 Sep;252(1):e5505. PMC7497193, Figure 1
Possible Homo sapiens genes, matched automatically to the figure's text: CYSLTR2, EGFR, KIT, GRB2, NF1, PLCB4, MTOR

Caption: The two major signalling pathways implicated in melanoma. Commonly mutated genes are underlined. Receptors are shown in blue; proteins in the PI3K/AKT pathway in yellow; proteins in the MAPK/ERK pathway in green; proteins in the GNAQ/GNA11 pathway are pink; and proteins that have inhibitory roles in these pathways are red.
